Category: NF-kappa B-Snail signaling pathway
Organism: Homo sapiens
Source: CPAD, pathway

Members (3):
PEBP1, PTGS2, RDX